Relations of Homo sapiens PIN1 in HumanCyc, through Pathway Commons
Pathway Commons derived these pairs by rule from the database's reactions. Any PMIDs belong to those reactions, and may not test the pair.

PIN1 controls consumption of peptidylproline (omega=180).
PIN1 controls production of peptidylproline (omega=0).